Network: Mutation-inactivated MRAP to ACTH-cortisol signaling pathway
KEGG network element N00300, Homo sapiens
Type: Variant

Definition
ACTH // (MC2R+MRAP*) // GNAS

Steps
(1) ACTH (POMC) has lost its interaction with (MC2R+MRAP*).
(2) (MC2R+MRAP*) has lost its interaction with GNAS.

Variants
56246v1 (MRAP*)  MRAP mutation

Genes
POMC; proopiomelanocortin (GeneID 5443)
MC2R; melanocortin 2 receptor (GeneID 4158)
MRAP; melanocortin 2 receptor accessory protein (GeneID 56246)
GNAS; GNAS complex locus (GeneID 2778)

Network maps
CRH-ACTH-cortisol signaling (nt06310)

Diseases
Familial glucocorticoid deficiency (H00256)

References
Meimaridou E et al. Familial glucocorticoid deficiency: New genes and mechanisms. Mol Cell Endocrinol 371:195-200 (2013) doi:10.1016/j.mce.2012.12.010
Metherell LA et al. The genetics of ACTH resistance syndromes. Best Pract Res Clin Endocrinol Metab 20:547-60 (2006) doi:10.1016/j.beem.2006.09.002
